MNXR187409: reaction in the MetaNetX namespace

Reaction: 6-aminohexanoate = a nylon-6 linear oligomer + H2O
Not balanced or not checked.
Compounds:
- 6-aminohexanoate (MNXM2339; chebi:57826), C6H13NO2, charge 0, SMILES [NH3+]CCCCCC(=O)[O-]
- a nylon-6 linear oligomer (MNXM729279; metacycM:CPD-3923), C24H43N3O5*, charge -1, SMILES [*]CCCCCC(=O)NCCCCCC(=O)NCCCCCC(=O)NCCCCCC(=O)[O-]
- H2O (WATER; mnx:WATER), H2O, charge 0, SMILES [H]O[H]

The same reaction in each source database:
- ModelSEED rxn47381: H2O + 6-aminohexanoate oligomer = Epsilcapramine
